IYD mutation
KEGG variant 389434v1, Homo sapiens
Type: Loss of function
Gene: IYD  iodotyrosine deiodinase 1 isoform 2

## Variations
* mutations; OmimVar: 612025

## Networks
* TRH-TSH-TH signaling (nt06322)

## Diseases
* Thyroid dyshormonogenesis (H00251)

## References
* Moreno JC et al. Mutations in the iodotyrosine deiodinase gene and hypothyroidism. N Engl J Med 358:1811-8 (2008) doi:10.1056/NEJMoa0706819
* Afink G et al. Molecular characterization of iodotyrosine dehalogenase deficiency in patients with hypothyroidism. J Clin Endocrinol Metab 93:4894-901 (2008) doi:10.1210/jc.2008-0865
* Peters C et al. DIAGNOSIS OF ENDOCRINE DISEASE: Congenital hypothyroidism: update and perspectives Eur J Endocrinol 179:R297-R317 (2018) doi:10.1530/EJE-18-0383
* Grasberger H and Refetoff S. Genetic causes of congenital hypothyroidism due to dyshormonogenesis. Curr Opin Pediatr 23:421-8 (2011) doi:10.1097/MOP.0b013e32834726a4
